O1a-O2b:*-P1b:C1z-C1z
KEGG reaction class RC00152 (atom-type changes at the reaction centre, the different atoms and the matched atoms)

Substrate-product pairs:
- 5,7-Diacetamido-3,5,7,9-tetradeoxy-L-glycero-D-galacto-non-2-ulosonic acid / CMP-5,7-diacetamido-3,5,7,9-tetradeoxy-L-glycero-D-galacto-non-2-ulosonic acid
- 5-N-Acetyl-7-N-(D-alanyl)-legionaminic acid / CMP-5-N-acetyl-7-N-(D-alanyl)-legionaminic acid
- N,N'-Diacetyllegionaminate / CMP-N,N'-diacetyllegionaminate
- 3-Deoxy-D-glycero-D-galacto-non-2-ulopyranosonate / CMP-3-deoxy-D-glycero-D-galacto-non-2-ulopyranosonate
- CMP-N-acetylneuraminate / N-Acetylneuraminate
- N-Glycoloyl-neuraminate / CMP-N-glycoloylneuraminate
- D-Fructose / beta-D-Fructose 2-phosphate
- Pseudaminic acid / CMP-pseudaminic acid
- beta-D-Fructose 2,6-bisphosphate / beta-D-Fructose 6-phosphate
- 8-Amino-3,8-dideoxy-D-manno-octulosonate / CMP-8-amino-3,8-dideoxy-beta-D-manno-octulosonate
- N-Acylneuraminate / CMP-N-acylneuraminate
- D-Fructose 6-phosphate / beta-D-Fructose 2,6-bisphosphate

Reactions:
- CTP + 5,7-Diacetamido-3,5,7,9-tetradeoxy-L-glycero-D-galacto-non-2-ulosonic acid <=> CMP-5,7-diacetamido-3,5,7,9-tetradeoxy-L-glycero-D-galacto-non-2-ulosonic acid + Diphosphate (R12568)
- 5-N-Acetyl-7-N-(D-alanyl)-legionaminic acid + CTP <=> CMP-5-N-acetyl-7-N-(D-alanyl)-legionaminic acid + Diphosphate (R12562)
- CTP + N,N'-Diacetyllegionaminate <=> CMP-N,N'-diacetyllegionaminate + Diphosphate (R10182)
- CTP + 3-Deoxy-D-glycero-D-galacto-non-2-ulopyranosonate <=> Diphosphate + CMP-3-deoxy-D-glycero-D-galacto-non-2-ulopyranosonate (R11441)
- CTP + N-Acetylneuraminate <=> Diphosphate + CMP-N-acetylneuraminate (R01117)
- CTP + N-Glycoloyl-neuraminate <=> Diphosphate + CMP-N-glycoloylneuraminate (R04215)
- beta-D-Fructose 2-phosphate + H2O <=> D-Fructose + Orthophosphate (R00872)
- Pseudaminic acid + CTP <=> CMP-pseudaminic acid + Diphosphate (R09843)
- ATP + beta-D-Fructose 6-phosphate <=> ADP + beta-D-Fructose 2,6-bisphosphate (R02732)
- CTP + 8-Amino-3,8-dideoxy-D-manno-octulosonate <=> Diphosphate + CMP-8-amino-3,8-dideoxy-beta-D-manno-octulosonate (R11396)
- CMP-N-acylneuraminate + H2O <=> CMP + N-Acylneuraminate (R02598)
- CTP + N-Acylneuraminate <=> Diphosphate + CMP-N-acylneuraminate (R02599)
- ATP + D-Fructose 6-phosphate <=> ADP + beta-D-Fructose 2,6-bisphosphate (R13202)
- beta-D-Fructose 2,6-bisphosphate + H2O <=> beta-D-Fructose 6-phosphate + Orthophosphate (R02731)
- beta-D-Fructose 2,6-bisphosphate + H2O <=> D-Fructose 6-phosphate + Orthophosphate (R00763)

Pathways:
- Fructose and mannose metabolism (rn00051)
- Biosynthesis of various nucleotide sugars (rn00541)
- Metabolic pathways (rn01100)
- Biosynthesis of nucleotide sugars (rn01250)

Orthologs:
- 6-phosphofructo-2-kinase [EC:2.7.1.105] (K00900)
- 3-deoxy-manno-octulosonate cytidylyltransferase (CMP-KDO synthetase) [EC:2.7.7.38] (K00979)
- N-acylneuraminate cytidylyltransferase [EC:2.7.7.43] (K00983)
- 6-phosphofructo-2-kinase / fructose-2,6-biphosphatase 3 [EC:2.7.1.105 3.1.3.46] (K01103)
- fructose-2,6-bisphosphatase [EC:3.1.3.46] (K14634)
- pseudaminic acid cytidylyltransferase [EC:2.7.7.81] (K15899)
- CMP-N,N'-diacetyllegionaminic acid synthase [EC:2.7.7.82] (K18431)
- 6-phosphofructo-2-kinase / fructose-2,6-biphosphatase 1 [EC:2.7.1.105 3.1.3.46] (K19028)
- 6-phosphofructo-2-kinase / fructose-2,6-biphosphatase 2 [EC:2.7.1.105 3.1.3.46] (K19029)
- 6-phosphofructo-2-kinase / fructose-2,6-biphosphatase 4 [EC:2.7.1.105 3.1.3.46] (K19030)
- N-acylneuraminate/3-deoxy-D-glycero-D-galacto-nononate cytidylyltransferase [EC:2.7.7.43 2.7.7.92] (K21749)
- 3-deoxy-D-glycero-D-galacto-nononate cytidylyltransferase [EC:2.7.7.92] (K21750)
- N,N'-diacetyl-8-epilegionaminate cytidylyltransferase [EC:2.7.7.-] (K24285)
- 5-N-acetyl-7-N-(D-alanyl)-legionaminic acid cytidylyltransferase (K24307)
